# Eukaryotic ribosomal protein eL24
Organism: Homo sapiens
Source: UniProt family, family

Members (2):
1. RPL24, RSL24D1